(GlcNAc)2(Man)8(PP-Dol)1 (cpd21697) in ModelSEED biochemistry

KEGG G10597

Formed in:
- Dolichyl phosphate D-mannose + (GlcNAc)2(Man)7(PP-Dol)1 <=> Dolichyl phosphate + (GlcNAc)2(Man)8(PP-Dol)1 (rxn39676)
Consumed in:
- Dolichyl phosphate D-mannose + (GlcNAc)2(Man)8(PP-Dol)1 <=> Dolichyl phosphate + (GlcNAc)2(Man)9(PP-Dol)1 (rxn31501)